Equation: 2-(5-oxo-2,5-dihydrofuran-2-ylidene)acetate + H2O = 4-oxohex-2-enedioate + H(+)
Left side:
- 2-(5-oxo-2,5-dihydrofuran-2-ylidene)acetate [4-carboxylatomethylenebut-2-en-4-olide]: CHEBI:57263; formula C6H3O4, charge -1; SMILES O=C([O-])C=C1C=CC(=O)O1
- H2O [water]: CHEBI:15377; formula H2O, charge 0; SMILES O
Right side:
- 4-oxohex-2-enedioate: CHEBI:12040; formula C6H4O5, charge -2; SMILES O=C([O-])C=CC(=O)CC(=O)[O-]
- H(+) [hydron]: CHEBI:15378; formula H, charge 1; SMILES [H+]
Reaction SMILES (left to right): [H]C(C(=O)[O-])=C1C=CC(=O)O1.[H]O[H]>>[H]C(C(=O)[O-])=C([H])C(=O)CC(=O)[O-].[H+]
Status: approved, chemically balanced.

Enzymes curated in Swiss-Prot (17 proteins, 16 organisms):
- Pseudomonas knackmussii (strain DSM 6978 / CCUG 54928 / LMG 23759 / B13): clcD (P0A115; experimental; PMID:2380986)
- Aquifex aeolicus (strain VF5): aq_1997 (O67802)
- Azospirillum brasilense: (Q43914)
- Cupriavidus pinatubonensis (strain JMP 134 / LMG 1197) (Cupriavidus necator (strain JMP 134)): tfdEI (P27136); tfdEII (P94136)
- Escherichia coli (strain K12): ysgA (P56262)
- Escherichia coli O157:H7: ysgA (Q8X8L4)
- Methylorubrum extorquens (strain ATCC 14718 / DSM 1338 / JCM 2805 / NCIMB 9133 / AM1) (Methylobacterium extorquens): MexAM1_META1p1735 (P71505)
- Pseudomonas putida (Arthrobacter siderocapsulatus): clcD (P0A114)
- Pseudomonas sp. (strain P51): tcbE (P27100)
- Rhodococcus opacus (Nocardia opaca): clcD (O67988)
- Saccharolobus solfataricus (strain ATCC 35092 / DSM 1617 / JCM 11322 / P2) (Sulfolobus solfataricus): SSO2087 (P95862)
- Saccharomyces cerevisiae (strain ATCC 204508 / S288c) (Baker's yeast): YDL086W (Q07505)
- Salmonella typhi: ysgA (Q8Z3B8)
- Salmonella typhimurium (strain LT2 / SGSC1412 / ATCC 700720): ysgA (Q9L6M9)
- Synechocystis sp. (strain ATCC 27184 / PCC 6803 / Kazusa): sll1298 (P73163)
- Yersinia pestis: YPO3787 (Q8ZAL4)

Literature: PMID:7305906

Enzyme classification: EC 3.1.1.45, carboxymethylenebutenolidase
Gene Ontology function: GO:0008806 carboxymethylenebutenolidase activity
Cross-references: MetaCyc CARBOXYMETHYLENEBUTENOLIDASE-RXN; KEGG R03893
Rhea entry RHEA:12372.
